RHEA:59688: D-maltoheptaose + O2 = D-maltoheptaono-1,5-lactone + H2O2

Left side:
- D-maltoheptaose [α-D-Glcp-(1→4)-α-D-Glcp-(1→4)-α-D-Glcp-(1→4)-α-D-Glcp-(1→4)-α-D-Glcp-(1→4)-α-D-Glcp-(1→4)-D-Glcp]: CHEBI:143183; formula C42H72O36, charge 0; SMILES OC[C@H]1O[C@H](O[C@H]2[C@H](O)[C@@H](O)[C@@H](O[C@H]3[C@H](O)[C@@H](O)[C@@H](O[C@H]4[C@H](O)[C@@H](O)[C@@H](O[C@H]5[C@H](O)[C@@H](O)[C@@H](O[C@H]6[C@H](O)[C@@H](O)[C@@H](O[C@H]7[C@H](O)[C@@H](O)C(O)O[C@@H]7CO)O[C@@H]6CO)O[C@@H]5CO)O[C@@H]4CO)O[C@@H]3CO)O[C@@H]2CO)[C@H](O)[C@@H](O)[C@@H]1O
- O2 [dioxygen]: CHEBI:15379; formula O2, charge 0; SMILES O=O
Right side:
- D-maltoheptaono-1,5-lactone: CHEBI:143188; formula C42H70O36, charge 0; SMILES O=C1O[C@H](CO)[C@@H](O[C@H]2O[C@H](CO)[C@@H](O[C@H]3O[C@H](CO)[C@@H](O[C@H]4O[C@H](CO)[C@@H](O[C@H]5O[C@H](CO)[C@@H](O[C@H]6O[C@H](CO)[C@@H](O[C@H]7O[C@H](CO)[C@@H](O)[C@H](O)[C@H]7O)[C@H](O)[C@H]6O)[C@H](O)[C@H]5O)[C@H](O)[C@H]4O)[C@H](O)[C@H]3O)[C@H](O)[C@H]2O)[C@H](O)[C@H]1O
- H2O2 [hydrogen peroxide]: CHEBI:16240; formula H2O2, charge 0; SMILES OO
Reaction SMILES (left to right): OC[C@H]1O[C@H](O[C@H]2[C@H](O)[C@@H](O)[C@@H](O[C@H]3[C@H](O)[C@@H](O)[C@@H](O[C@H]4[C@H](O)[C@@H](O)[C@@H](O[C@H]5[C@H](O)[C@@H](O)[C@@H](O[C@H]6[C@H](O)[C@@H](O)[C@@H](O[C@H]7[C@H](O)[C@@H](O)C(O)O[C@@H]7CO)O[C@@H]6CO)O[C@@H]5CO)O[C@@H]4CO)O[C@@H]3CO)O[C@@H]2CO)[C@H](O)[C@@H](O)[C@@H]1O.O=O>>O=C1O[C@H](CO)[C@@H](O[C@H]2O[C@H](CO)[C@@H](O[C@H]3O[C@H](CO)[C@@H](O[C@H]4O[C@H](CO)[C@@H](O[C@H]5O[C@H](CO)[C@@H](O[C@H]6O[C@H](CO)[C@@H](O[C@H]7O[C@H](CO)[C@@H](O)[C@H](O)[C@H]7O)[C@H](O)[C@H]6O)[C@H](O)[C@H]5O)[C@H](O)[C@H]4O)[C@H](O)[C@H]3O)[C@H](O)[C@H]2O)[C@H](O)[C@H]1O.[H]OO[H]
Status: approved, chemically balanced.

Literature: PMID:16332885
